Possible Homo sapiens genes, matched automatically to the figure's text: TNF, OAS2, GBP1, IRF7, MX2

Caption: Regulatory network analysis to predict miRNAs and TFs associated with ovarian cancer. (A) PPI network construction to analyze DEGs in shNTPCR ovarian cancer groups. The red node represent upregulated genes, while the green dot refer to downregulated genes. The node with blue aperture indicates genes related to ovarian carcinoma. (B) Two clusters of functional modules were identified from the PPI network. (C) Functional enrichment analysis results for DEGs in subnetwork modules, and the top 10 pathway categories were sorted according to the p-value. (D) Regulatory network of miRNA–TF–gene was constructed to predict crucial genes correlated with ovarian cancer progression. Dots in red and green color represent upregulated and downregulated genes, respectively; triangular nodes and V-shaped nodes represent miRNA and TFs.
Paper: Characterization of the Potential Role of NTPCR in Epithelial Ovarian Cancer by Integrating Transcriptomic and Metabolomic Analysis. Hongkai Shang, et al. Front Genet. 2021;12:695245. PMC8442909, F4
Pathway figure: Characterization of the Potential Role of NTPCR in Epithelial Ovarian Cancer by Integrating Transcriptomic and Metabolomic Analysis
